Curated chemical-gene interactions, Comparative Toxicogenomics Database
Organism: Homo sapiens

The compound results in increased activity of protein:
- TP53 (PMID 14577614)

The compound results in increased expression of protein:
- TP53 (PMID 14577614)

Compound: 2-amino-4,6-dinitrotoluene (MeSH C035208)
